Regulon: tcrA regulon
Organism: Mycobacterium tuberculosis H37Rv
Source: CoryneRegNet 7
Regulator gene: Rv0602c, two component DNA binding transcriptional regulator TcrA

Activated targets (2):
- tcrA (Rv0602c), two component DNA binding transcriptional regulator TcrA: experimental (Minch et al. 2015), PMID 25581030
- Rv0603, hypothetical protein: experimental (Minch et al. 2015), PMID 25581030

Repressed targets (2):
- Rv2280: experimental (Minch et al. 2015), PMID 25581030
- nadE (Rv2438c), glutamine-dependent NAD(+) synthetase: experimental (Minch et al. 2015), PMID 25581030
